alpha-hexylcinnamaldehyde
Mus musculus, Comparative Toxicogenomics Database, MeSH C551429

Effects on cell and tissue processes:
- alpha-hexylcinnamaldehyde results in increased positive regulation of lymphocyte proliferation, in Lymph Nodes, Lymphocytes (PMID 20677212)
